# Sult1e1, sulfotransferase family 1E, member 1 (Mus musculus)

Lipid-related gene in the LIPID MAPS Proteome Database (LMP000729). Gene ID 20860. UniProt Q9D566.

Synonyms: EST; ST1E1; Ste
Map Location: 5 E1 5 43.56 cM
Similarity: Belongs to the sulfotransferase 1 family.
GO function: flavonol 3-sulfotransferase activity (IEA); steroid sulfotransferase activity (IEA)
GO process: estrogen metabolic process (IMP); female pregnancy (IMP); sulfation (IEA)
GO component: cytoplasm (IDA)
Domains: P-loop containing nucleoside triphosphate hydrolase; Sulfotransferase domain